Organism: Spinacia oleracea (Spinach)

Sub-pathway: L-cysteine from L-serine
Step 2 of 2: Cysteine synthase, chloroplastic/chromoplastic, gene CYSK, UniProt P32260, EC 2.5.1.47
  O-acetyl-L-serine + hydrogen sulfide = L-cysteine + acetate [RHEA:14829]
  Cofactors: pyridoxal 5'-phosphate
  Location: Plastid, chloroplast stroma. Plastid, chromoplast
Step 2 of 2: Cysteine synthase, UniProt Q00834, EC 2.5.1.47
  O-acetyl-L-serine + hydrogen sulfide = L-cysteine + acetate [RHEA:14829]
  Cofactors: pyridoxal 5'-phosphate
  Location: Cytoplasm

Pathway: L-cysteine biosynthesis (amino-acid biosynthesis) in Spinacia oleracea (Spinach).
